Pathway figure: The anti-inflammatory and anticoagulant effects of XFC mediated through the PI3K/AKT signaling pathway
Paper: The dual anti-inflammatory and anticoagulant effects of Jianpi Huashi Tongluo prescription on Rheumatoid Arthritis through inhibiting the activation of the PI3K/AKT signaling pathway. Fanfan Wang, et al. Front Pharmacol. 2025;16(NA). PMC11860884, F9
Text mining of the figure suggests these Homo sapiens genes: PIK3CA, PIK3CB, PIK3CD, PIK3CG, PIK3R3, PIK3R4, PIK3R5, PIK3R6, PIK3R1, PIK3R2, AKT1, AKT2, AKT3, PCLAF, IL10, IL6

Caption: Schematic illustration of the anti-inflammatory and anticoagulant effects of XFC mediated through the PI3K/AKT signaling pathway. Created by BioRender
